myrip (ZFIN:ZDB-GENE-080123-1)
GO-CAM causal activity model. Organism: Danio rerio.

Annotated activities:
- myripb has protein binding; input prkar2aa [physical interaction: PMID 17827149]